MNXR103571: RE1907

Reaction: all-trans-retinoate (MNXM1364381) = 9-cis-retinoate (MNXM1364383)
Mass and charge balanced.
Compounds:
- all-trans-retinoate (MNXM1364381; chebi:35291), C20H27O2, charge -1, SMILES CC1=C(/C=C/C(C)=C/C=C/C(C)=C/C(=O)[O-])C(C)(C)CCC1
- 9-cis-retinoate (MNXM1364383; chebi:78630), C20H27O2, charge -1, SMILES CC1=C(/C=C/C(C)=C\C=C\C(C)=C\C(=O)[O-])C(C)(C)CCC1

The same reaction in each source database:
- BiGG RE1907C (RE1907): 9,13-cis-retinoate = 9-cis-retinoate
- BiGG RE2658C (RE2658): 9-cis-retinoate = Retinoate
- BiGG RE2658R (RE2658): 9-cis-retinoate = Retinoate
- VMH RE1907C: 9-cis-retinoate => 9,13-cis-retinoate
- VMH RE2658C: all-trans-retinoate => 9-cis-retinoate
- VMH RE2658R: all-trans-retinoate => 9-cis-retinoate
